Pathway figure: Gene of the month: SMARCB1.
Paper: Gene of the month: SMARCB1. Sangeetha N Kalimuthu, et al. J Clin Pathol. 2016 Jun;69(6):484-489. PMC4914571, F5
Possible Homo sapiens genes, matched automatically to the figure's text: CTNNB1, SMARCB1, CDC6, MYC

Caption: SMARCB1 and the other subunits of the SWI/sucrose non-fermenting (SNF) complex play a critical role in regulating the WNT/B catenin signalling pathway (A) and several cancer-related genes including retinoblastoma (RB)-mediated repression of E2F target genes (B). SMARCB1 may also play a role in the expression c-MYC (C) and aurora A (D).
